ModelSEED model template for archaea, version 6. Each reaction is followed by the functional roles that bring it into a model.

DDT <=> H+ + Cl- + DDE (rxn03116; conditional)
O2 + DDE => 1,1-Dichloro-2-(dihydroxy-4'-chlorophenyl)-2-(4'- chlorophenyl)ethylene (rxn03772; gapfilling)
O2 + 1,1-Dichloro-2-(dihydroxy-4'-chlorophenyl)-2-(4'- chlorophenyl)ethylene => H+ + 6-Oxo-2-hydroxy-7-(4'-chlorophenyl)-3,8,8-trichloroocta-2E,4E,7E- trienoate (rxn03569; gapfilling)
H2O + 6-Oxo-2-hydroxy-7-(4'-chlorophenyl)-3,8,8-trichloroocta-2E,4E,7E- trienoate <=> H+ + 2-(4'-Chlorophenyl)-3,3-dichloropropenoate + 2-Hydroxy-3-chloropenta-2,4-dienoate (rxn06905; conditional)
NAD + cis-2,3-Dihydrodiol DDT <=> NADH + H+ + 2,3-Dihydroxy DDT (rxn03567; conditional)
NADP + cis-2,3-Dihydrodiol DDT <=> NADPH + H+ + 2,3-Dihydroxy DDT (rxn03568; conditional)
O2 + 2,3-Dihydroxy DDT => H+ + 6-Oxo-2-hydroxy-7-(4'-chlorophenyl)-3,8,8,8-tetrachloroocta-2E,4E- dienoate (rxn03570; gapfilling)
CO2 + DDM <=> H+ + DDA (rxn03677; conditional)
DDD <=> H+ + Cl- + DDMU (rxn03685; conditional)
DDMS <=> H+ + Cl- + DDNU (rxn03686; conditional)
DDOH <=> H2O + DDNU (rxn03775; gapfilling)
H2O + DDMS <=> H+ + Cl- + DDOH (rxn03774; gapfilling)

The pathway above is DDT degradation.